SNORD94 (Homo sapiens): relations recorded in Comparative Toxicogenomics Database
This database curates links between chemicals and genes. Its gene-to-gene pairs are inferred by rule, often only because both genes are linked to the same chemical, so the cited papers may not show a direct effect.

SNORD94 has its expression controlled by NAT10 [PMID 35877022].
SNORD94 is affected by cisplatin [PMID 27392435]; methylparaben [PMID 31745603]; versicolorin A [PMID 32106047].